dulaglutide
Homo sapiens, Comparative Toxicogenomics Database, MeSH C555680

Interactions in context:
- dulaglutide inhibits the reaction [Amino Acids, Peptides, and Proteins metabolite results in increased degradation of ACAN protein] (PMID 32004530)
- dulaglutide inhibits the reaction [Amino Acids, Peptides, and Proteins metabolite results in increased expression of ADAMTS4 mRNA] (PMID 32004530)
- dulaglutide inhibits the reaction [Amino Acids, Peptides, and Proteins metabolite results in increased expression of ADAMTS4 protein] (PMID 32004530)
- dulaglutide inhibits the reaction [Amino Acids, Peptides, and Proteins metabolite results in increased expression of ADAMTS5 mRNA] (PMID 32004530)
- dulaglutide inhibits the reaction [Amino Acids, Peptides, and Proteins metabolite results in increased expression of ADAMTS5 protein] (PMID 32004530)
- dulaglutide inhibits the reaction [Amino Acids, Peptides, and Proteins metabolite results in increased expression of CCL2 mRNA] (PMID 32004530)
- dulaglutide inhibits the reaction [Amino Acids, Peptides, and Proteins metabolite results in increased expression of CCL2 protein] (PMID 32004530)
- dulaglutide inhibits the reaction [Amino Acids, Peptides, and Proteins metabolite results in increased degradation of COL2A1 protein] (PMID 32004530)
- dulaglutide inhibits the reaction [Amino Acids, Peptides, and Proteins metabolite results in increased expression of CXCL8 mRNA] (PMID 32004530)
- dulaglutide inhibits the reaction [Amino Acids, Peptides, and Proteins metabolite results in increased expression of CXCL8 protein] (PMID 32004530)
- dulaglutide inhibits the reaction [Amino Acids, Peptides, and Proteins metabolite results in increased expression of IL6 mRNA] (PMID 32004530)
- dulaglutide inhibits the reaction [Amino Acids, Peptides, and Proteins metabolite results in increased expression of IL6 protein] (PMID 32004530)
- dulaglutide inhibits the reaction [Amino Acids, Peptides, and Proteins metabolite results in increased expression of MMP13 mRNA] (PMID 32004530)
- dulaglutide inhibits the reaction [Amino Acids, Peptides, and Proteins metabolite results in increased expression of MMP13 protein] (PMID 32004530)
- dulaglutide inhibits the reaction [Amino Acids, Peptides, and Proteins metabolite results in increased expression of MMP3 mRNA] (PMID 32004530)
- dulaglutide inhibits the reaction [Amino Acids, Peptides, and Proteins metabolite results in increased expression of MMP3 protein] (PMID 32004530)
- dulaglutide inhibits the reaction [Amino Acids, Peptides, and Proteins metabolite results in increased expression of PTGS2 mRNA] (PMID 32004530)
- dulaglutide inhibits the reaction [Amino Acids, Peptides, and Proteins metabolite results in increased expression of PTGS2 protein] (PMID 32004530)

Effects on cell and tissue processes:
- dulaglutide inhibits the reaction [Amino Acids, Peptides, and Proteins metabolite results in increased positive regulation of extracellular matrix disassembly], in Chondrocytes, Cell Line, Tumor (PMID 32004530)
- dulaglutide inhibits the reaction [Amino Acids, Peptides, and Proteins metabolite results in increased positive regulation of NF-kappaB transcription factor activity], in Chondrocytes, Cell Line, Tumor (PMID 32004530)
- dulaglutide inhibits the reaction [Amino Acids, Peptides, and Proteins metabolite results in increased positive regulation of prostaglandin biosynthetic process], in Chondrocytes, Cell Line, Tumor (PMID 32004530)
- dulaglutide inhibits the reaction [[Amino Acids, Peptides, and Proteins metabolite results in increased positive regulation of prostaglandin biosynthetic process] which results in increased abundance of Dinoprostone], in Chondrocytes, Cell Line, Tumor (PMID 32004530)
- dulaglutide inhibits the reaction [Amino Acids, Peptides, and Proteins metabolite results in increased positive regulation of protein localization to nucleus], in Chondrocytes, Cell Line, Tumor (PMID 32004530)
- dulaglutide inhibits the reaction [[Amino Acids, Peptides, and Proteins metabolite results in increased positive regulation of protein localization to nucleus] which affects the localization of RELA protein], in Chondrocytes, Cell Line, Tumor (PMID 32004530)
- dulaglutide inhibits the reaction [Amino Acids, Peptides, and Proteins metabolite results in increased positive regulation of reactive oxygen species biosynthetic process], in Chondrocytes, Cell Line, Tumor (PMID 32004530)
